Trans-L-3-hydroxyproline dehydratase (gene L3HYPDH, UniProt Q96EM0, HMDBP10688, locus 14q23.1); also called Trans-3-hydroxy-l-proline dehydratase

Organism: Homo sapiens
Type: enzyme
EC: 4.2.1.77
General function: Involved in proline racemase activity
Specific function: Catalyzes the dehydration of trans-3-hydroxy-L-proline to delta-1-pyrroline-2-carboxylate (Pyr2C). May be required to degrade trans-3-hydroxy-L-proline from the diet and originating from the degradation of proteins such as collagen-IV that contain it.
Domains: Pro_racemase (PF05544)

Reactions:
Trans-3-hydroxy-L-proline = 1-pyrroline 2-carboxylate + Water (experimental data)

Associated metabolites:
D-Proline; L-Proline (PMID 17139284, 17016423); Trans-3-hydroxy-L-proline; Water

Gene Ontology:
Function: catalytic activity; isomerase activity; racemase and epimerase activity; racemase and epimerase activity, acting on amino acids and derivatives; amino-acid racemase activity; proline racemase activity
Molecular function: hydro-lyase activity; trans-L-3-hydroxyproline dehydratase activity

References:
PMID 14702039, PMID 15489334, PMID 12508121